# Chebulagic acid
KEGG compound C10214

[Properties]
- Formula: C41H30O27
- Exact mass: 954.0974
- Mol weight: 954.66

[Classification]
- Phytochemical compounds > Others > Tannins and galloyl derivatives > Ellagitannins

[Cross-references]
- CAS: 23094-71-5
- PubChem: 12400
- ChEBI: 3583
- KNApSAcK: C00002911
- J-GLOBAL: J1.079.402A
